2-hydroxyspheroidene (cpd32848) in ModelSEED biochemistry

formula C41H60O2, charge 0, mass 584.924; SMILES COC(C)(C)C(O)/C=C/C(C)=C/C=C/C(C)=C/C=C/C(C)=C/C=C/C=C(C)/C=C/C=C(\C)CC/C=C(\C)CCC=C(C)C; InChIKey IYSJCVOSCTVRGJ-FZFXUSNISA-N

Synonyms: (3E)-1-methoxy-3,4-didehydro-1,2,7',8'-tetrahydro-psi,psi-caroten-2-ol; spheroiden-2-ol

MetaCyc CPD-16859; ChEBI 91221

Formed in:
- O2 + 2 H+ + Spheroidene + 2 Reduced-ferredoxins <=> H2O + 2 Oxidized-ferredoxins + 2-hydroxyspheroidene (rxn46712)
- O2 + 2 H+ + Spheroidene + 2 reduced [2Fe-2S]-[ferredoxin] <=> H2O + 2-hydroxyspheroidene + 2 oxidized [2Fe-2S]-[ferredoxin] (rxn52792)
Consumed in:
- O2 + 2 H+ + 2 Reduced-ferredoxins + 2-hydroxyspheroidene <=> H2O + 2 Oxidized-ferredoxins + 2,2-dihydroxyspheroidene (rxn41524)
- O2 + 2 H+ + 2-hydroxyspheroidene + 2 reduced [2Fe-2S]-[ferredoxin] <=> H2O + 2,2-dihydroxyspheroidene + 2 oxidized [2Fe-2S]-[ferredoxin] (rxn52793)